Class: enzyme

Ligands:
1. compound 40 [PMID: 10602705] (inhibitor, inhibition; pKi 9.1; mouse; PMID 10602705)

Target: Glutamyl aminopeptidase
Family: M1: Aminopeptidase N
Genes: human ENPEP; mouse Enpep; rat Enpep